Pathway figure: Vicious Cycle: In Severe and Critically Ill COVID-19 Patients
Paper: A Vicious Cycle: In Severe and Critically Ill COVID-19 Patients. Peifeng Huang, et al. Front Immunol. 2022;13:930673. PMC9240200, F3

Caption: IL-6 promotes PAI-1 expression via trans signaling. High concentration of IL-6 combined with soluble IL-6R can activate the JAK/STAT3 signal pathway through gp130 and upregulate the expression of PAI-1 and IL-6. TCZ can reduce the expression of PAI-1 and IL-6 by inhibiting the binding of IL-6 and soluble IL-6R.
